Schematic summary of glutathione synthesis, catabolism, regulation and putative connections with polydatin
Antioxidant Activity with Increased Endogenous Levels of Vitamin C, E and A Following Dietary Supplementation with a Combination of Glutathione and Resveratrol Precursors. Priscilla Biswas, et al. Nutrients. 2020 Nov;12(11):3224. PMC7690269, F5

Schematic summary of glutathione synthesis, catabolism, regulation and putative connections with polydatin. Reduced glutathione (GSH) can be produced by continuous recycling mediated by the enzymes glutathione peroxidase (GPX) and glutathione reductase (GR). GPX uses GSH as substrate and oxidizes it to its dimeric oxidized form (GSSG), reducing peroxides and acid peroxides to water and alcohol. GR brings back GSSG to its reduced form GSH which will again be oxidized by GPX, thus leading to the antioxidant status necessary for cellular homeostasis. Instead de novo synthesis of GSH is mediated by glutamate-cysteine ligase (GCL) and glutathione synthetase (GS) when the building blocks (Glutamate, Cys = Cysteine, Gly = Glycine) are available in sufficient quantities. A negative feed-back mechanism exists since GSH inhibits GCL, avoiding unnecessary biosynthesis of GSH. In order to perform its detoxification function GSH is consumed by its conjugation to drugs or other xenobiotics mediated by glutathione S-transferase (GT), whereas its catabolism is initiated by γ-glutamyl transpeptidase (GGT) which yields the CysteinylGlycine (CysGly) dipeptide. Polydatin may impact GSH metabolism either augmenting the quantity or activation of GCL through the Nrf2 pathway or by triggering sirtuins which in turn modulate the activity of GPX and GT. The precursors present in the GluS and GluReS dietary supplements are depicted in red. GSH-X = reduced glutathione bound to a xenobiotic substance; X = xenobiotic substance; AA = aminoacids; NAC = N-acetylcysteine; Ala = alanine; Gln = glutamine; αKG = α-ketoglutarate.
